Degs1, degenerative spermatocyte homolog 1 (Drosophila) (Mus musculus)
============================================================

Lipid-related gene in the LIPID MAPS Proteome Database (LMP001119). Gene ID 13244. UniProt O09005.

Synonyms: AA536663; Degs; Des1; Mdes
Alternate names: sphingolipid delta(4)-desaturase DES1; dihydroceramide desaturase
Map Location: 1 1 H5
EC Number: 1.14.-.-
Function: Has sphingolipid-delta-4-desaturase activity. Converts D-erythro-sphinganine to D-erythro-sphingosine (E-sphing-4-enine). {ECO:0000269 PubMed:11937514}.
Ptm: Myristoylation can target the enzyme to the mitochondria leading to an increase in ceramide levels. {ECO:0000250}.
Similarity: Belongs to the fatty acid desaturase family. DEGS subfamily. {ECO:0000305}.
Subcellular Location: Mitochondrion. Endoplasmic reticulum membrane {ECO:0000250}; Multi-pass membrane protein {ECO:0000250}.
Tissue Specificity: Detected in testis. Detected in pachytene spermatocytes and round spermatids. {ECO:0000269 PubMed:9227906}.
KEGG pathways: Sphingolipid metabolism
Reactome pathways: Sphingolipid de novo biosynthesis
GO function: oxidoreductase activity, acting on paired donors, with incorporation or reduction of molecular oxygen (IEA)
GO process: fatty acid biosynthetic process (IEA); sphingolipid biosynthetic process (IEA)
GO component: endoplasmic reticulum (IEA); integral component of membrane (IEA); mitochondrion (IEA)
Domains: Fatty acid desaturase, type 1; Sphingolipid delta4-desaturase; Sphingolipid delta4-desaturase, N-terminal